1-Acyl-sn-glycerol-3-phosphocholine, yeast-specific (cpd16871) in ModelSEED biochemistry

formula C2420H4922N100O700P100, charge 0

BiGG 1agpc_SC

Formed in:
- Lecithin + 1,2-Diacylglycerol, yeast-specific <=> Triglyceride + 1-Acyl-sn-glycerol-3-phosphocholine, yeast-specific (rxn13375)
Consumed in:
- 0.27 Palmitoyl-CoA + 0.05 strcoa + 0.06 Lauroyl-CoA + 0.1 Myristoyl-CoA + 0.02 Decanoyl-CoA + 0.17 Hexadecenoyl-CoA + 0.09 Octadecynoyl-CoA + 0.24 Octadecenoyl-CoA + 0.01 1-Acyl-sn-glycerol-3-phosphocholine, yeast-specific <=> CoA + 0.01 Lecithin (rxn13342)